Relations of Homo sapiens SESTD1 in Comparative Toxicogenomics Database, through Pathway Commons
Gene-to-gene relations here were derived automatically, often by joining two papers through a shared chemical. They need not mean that one gene acts on the other.

SESTD1 has its expression controlled by NOG [PMID 27188386]; PPARA [PMID 19710929].
SESTD1 is affected by (-)-demecolcine [PMID 23649840]; (-)-epigallocatechin 3-gallate [PMID 22079256]; CGP 52608 [PMID 28238834]; N(alpha)-methyl-L-tryptophan [PMID 31054353]; aflatoxin B1 [PMID 27153756]; aristolochic acid A [PMID 33212167]; benzo[e]pyrene [PMID 30157460]; butanal [PMID 26079696]; cadmium atom [PMID 35301059]; copper(II) sulfate [PMID 19549813]; cyclosporin A [PMID 20106945, 21632981, 25562108]; dorsomorphin [PMID 27188386]; entinostat [PMID 26272509, 27188386]; ketoconazole [PMID 36621641]; methapyrilene [PMID 30157460]; methyl methanesulfonate [PMID 23649840]; methylmercury chloride [PMID 28001369]; nickel atom [PMID 25583101]; nickel sulfate [PMID 22714537]; niclosamide [PMID 36318118]; panobinostat [PMID 26272509, 27188386]; pentanal [PMID 26079696]; pirinixic acid [PMID 19710929]; potassium chromate [PMID 22079256]; progesterone [PMID 20864642, 23012394].
SESTD1 is affected by sodium arsenite [PMID 22714537]; sunitinib [PMID 31533062]; trichostatin A [PMID 27188386]; valproic acid [PMID 23179753, 25192806, 27188386].
SESTD1 is in a complex with RORA.